The Endoplasmic Reticulum Membrane Protein Insertion Complex (EMC) Family (TC 3.A.27)
============================================================

Transporter Classification Database family. Class 3: Primary Active Transporters; subclass 3.A: P-P-bond-hydrolysis-driven transporters. Superfamily: Guided Entry of Tail-anchored Protein (GET) Superfamily. 2 transport systems.

3.A.27.1.1  ER membrane protein insertase complex of ten recognized proteins, EMC1 - 10 (Guna et al. 2018). Inserts C-terminal moderately hydrophobic TMSs of tail anchored (TA) proteins into the endoplasmic reticular membrane (Guna et al. 2018). EMC also inserts the first N-terminal TMS of G-proteins and some receptors co-translationally and cooperates with the Sec61 translocon to ensure accurate topogenesis of many membrane proteins (Chitwood et al. 2018). Disrupted ER membrane protein complex-mediated topogenesis drives congenital neural crest defects (Marquez et al. 2020). The high resolution 3-d structure of this EMC complex has been determined (O'Donnell et al. 2020). EMC10 plays a regulatory role in the ER membrane complex, opposing the transmembrane-domain insertion activity of the complex (Coukos et al. 2021). Inherited retinal dystrophies (IRDs) are a heterogeneous group of visual disorders caused by different pathogenic mutations in genes and regulatory sequences. The endoplasmic reticulum (ER) membrane protein complex (EMC) subunit 3 (EMC3) is the core unit of the EMC insertase that integrates transmembrane peptides into lipid bilayers (Li et al. 2023). The C-terminus of EMC3 is essential for EMC functions, and EMC3 may be the gene for retinal degenerative diseases (Li et al. 2023).
Example: EMC1 - 10 of Homo sapiens EMC1, Q8N766, 993 aas and 1 C-terminal TMS EMC2, Q15006, 297 aas and 0 TMSs EMC3, Q9P0I2, 261 aas and 3 TMSs; may be a member of the YidC family (see EMC family description) EMC4, Q5J8M3, 183 aas and 2 TMSs EMC5 (MMGT1; TMEM32), Q8N4V1, 131 aas and 2 TMSs. This protein is a member of the MMgT family (TC# 1.A.67) EMC6 (TMEM93), Q9BV81, 110 aas and 2 TMSs EMC7, Q9NPA0, 242 aas and 2 TMSs, one N-terminal and one near the C-terminus EMC8, O43402, 210 aas and 0 - 2 TMSs; homologous to EMC9 EMC9, Q9Y3B6, 208 aas and 0 - 2 TMSs; homologous to EMC8 EMC10, Q5UCC4, 262 aas and 2 TMSs, one N-terminal and one C-terminal
Substrates: protein
Proteins: EMC1 (Q8N766) - ER membrane protein complex subunit 1 - Homo sapiens (Human) - 1 TMS; EMC2 (Q15006) - ER membrane protein complex subunit 2 - Homo sapiens (Human) - Nucleus; EMC3 (Q9P0I2) - ER membrane protein complex subunit 3 - Homo sapiens (Human) - 3 TMS - Membrane / Multi-pass membrane protein; EMC4 (Q5J8M3) - ER membrane protein complex subunit 4 - Homo sapiens (Human) - 2 TMS - Membrane / Multi-pass membrane protein; MMGT1 (Q8N4V1) - ER membrane protein complex subunit 5 - Homo sapiens (Human) - 2 TMS; EMC6 (Q9BV81) - ER membrane protein complex subunit 6 - Homo sapiens (Human) - 2 TMS; EMC7 (Q9NPA0) - Endoplasmic reticulum membrane protein complex subunit 7 - Homo sapiens (Human) - 1 TMS; EMC8 (O43402) - ER membrane protein complex subunit 8 - Homo sapiens (Human); EMC9 (Q9Y3B6) - ER membrane protein complex subunit 9 - Homo sapiens (Human); EMC10 (Q5UCC4) - ER membrane protein complex subunit 10 - Homo sapiens (Human) - 1 TMS
Structures: 6WW7, 6Y4L, 6Z3W, 1B0G, 1LP9, 2J8U, 2JCC, 2UWE

3.A.27.1.2  ER membrane protein insertase complex of eight recognized proteins, EMC1 - 7 + EMC10 (Bai et al. 2020). These authors have determined the high resolution structure of the complex. It co-translationally inserts TMSs of many multi-pass integral membrane proteins into the ER membrane, and it is also responsible for inserting the TMSs of some tail-anchored proteins. Bai et al. 2020 reported theCryoEM structure. The Saccharomyces cerevisiae EMC contains eight subunits (Emc1-6, Emc7 and Emc10), has a large lumenal region and a smaller cytosolic region, and has a transmembrane region formed by Emc4, Emc5 and Emc6 plus the transmembrane domains of Emc1 and Emc3. They identified a five-TMS fold centred around Emc3 that resembles the prokaryotic YidC insertase and that delineates a largely hydrophilic protein pocket. The transmembrane domain of Emc4 tilts away from the main transmembrane region of EMC and is partially mobile. The flexibility of Emc4 and the hydrophilicity of the pocket are required for EMC function. The structure reveals notable evolutionary conservation with prokaryotic insertases, suggesting that eukaryotic TMS insertion involves a similar mechanism (Bai et al. 2020).
Example: EMC of Saccharomyces cerevisiae EMC1, 760 aas and 2 TMSs, N- and C-terminal (P25574) EMC2, 292 aas and 0 TMSs (P47133) EMC3, 253 aas and 3 TMSs in a 1 + 2 TMS arrangement. (P36039). It resembles CLAC Ca2+ channels (see TC# 1.A.106.2.1). EMC4, 190 aas and 2 TMSs in the C-terminal half of the protein. (P53073) It resembles MMgT Mg2+ channels and is identical to the channel protein with TC# 1.A.67.1.7. EMC5, 141 aas and 2 TMSs in the N-terminal half of the protein. (P40540) MEC6, 108 aas and 3 TMSs in a 2 + 1 TMS arrangement (Q12431) MEC7 or Sop4 of 234 aas and 2 TMSs, N- and C-terminal (NP_012343.1) MEC10, 205 aas and 1 N-terminal TMS (Q12025)
Substrates: protein
Proteins: EMC1 (P25574) - ER membrane protein complex subunit 1 - Saccharomyces cerevisiae (strain ATCC 204508 / S288c) (Baker's yeast) - 2 TMS; EMC2 (P47133) - ER membrane protein complex subunit 2 - Saccharomyces cerevisiae (strain ATCC 204508 / S288c) (Baker's yeast) - Endoplasmic reticulum; EMC3 (P36039) - ER membrane protein complex subunit 3 - Saccharomyces cerevisiae (strain ATCC 204508 / S288c) (Baker's yeast) - 3 TMS - Endoplasmic reticulum membrane / Multi-pass membrane protein; EMC4 (P53073) - ER membrane protein complex subunit 4 - Saccharomyces cerevisiae (strain ATCC 204508 / S288c) (Baker's yeast) - 2 TMS - Endoplasmic reticulum membrane / Multi-pass membrane protein; EMC5 (P40540) - ER membrane protein complex subunit 5 - Saccharomyces cerevisiae (strain ATCC 204508 / S288c) (Baker's yeast) - 2 TMS - Endoplasmic reticulum membrane / Multi-pass membrane protein; EMC6 (Q12431) - ER membrane protein complex subunit 6 - Saccharomyces cerevisiae (strain ATCC 204508 / S288c) (Baker's yeast) - 3 TMS - Endoplasmic reticulum membrane / Multi-pass membrane protein; NP_012343 - NP_012343.1 Sop4p - Saccharomyces cerevisiae S288C - 1 TMS; EMC10 (Q12025) - Endoplasmic reticulum membrane protein complex subunit 10 - Saccharomyces cerevisiae (strain ATCC 204508 / S288c) (Baker's yeast) - 1 TMS - Endoplasmic reticulum
Structures: 6WB9